Organism: Homo sapiens
Source: DisGeNet, disease

Members (3):
- FAH, HPD, TAT

Category: Tyrosine Transaminase Deficiency Disease